Mature white adipocyte plasticity during mammary gland remodelling and cancer
Mature white adipocyte plasticity during mammary gland remodelling and cancer. Parul Singh, et al. Cell Insight. 2023 Oct;2(5):100123. PMC10522874, F2

The activation and inactivation of numerous signalling pathways occur during the cellular development of MSC-derived adipocytes. The BMP/Smad signalling pathway promotes adipogenesis by activating PPAR-ϒ, whereas C/EBPβ and C/EBPδ expression are raised at the commencement of adipogenesis to produce the adipocyte phenotype.

Text mining of the figure suggests these Homo sapiens genes: CTNNB1, GSK3B, APC, SMAD4, SMAD1, SMAD5, SMAD6, SUFU, SMO
